Receptor: CPK7
Organism: Arabidopsis thaliana
Protein name: Calcium-dependent protein kinase 7

Ligands in cell-cell communication lists:
PAP3 (Purple acid phosphatase 3): listed by PlantPhoneDB; from IntAct; from BIOGRID